Schematic integration of mitochondrial metabolic networks
Mitochondrial Metabolomics in Cancer: Mass Spectrometry-Based Approaches for Metabolic Rewiring Analysis and Therapeutic Discovery. Yuqing Gao, et al. Metabolites. 2025 Aug;15(8). PMC12388354, F2

Schematic integration of mitochondrial metabolic networks. This diagram provides a comprehensive overview of the core mitochondrial metabolic pathways and their molecular components, highlighting the synergistic interactions between energy metabolism, redox homeostasis, ion regulation, one-carbon metabolism, fatty acid metabolism, and amino acid utilization. Lipolysis and fatty acid metabolism: Lipolysis, catalyzed by hormone-sensitive lipase (HSL), hydrolyzes triacylglycerols (TAGs) into non-esterified fatty acids (NEFAs) and glycerol, thereby providing substrates for mitochondrial β-oxidation. Fatty acids (FAs) are transported into mitochondria via CD36 and fatty acid-binding proteins (FABPs), where they are activated by acyl-CoA synthetase (ACS) and enter β-oxidation, generating acetyl-CoA, which subsequently feeds into the tricarboxylic acid (TCA) cycle. Amino acid metabolism: Amino acid transporters (e.g., SNAT, ASC, ASCT1/2) mediate the uptake of key amino acids, including glutamine, aspartate, arginine, and serine. Glutamine is converted into α-ketoglutarate (α-KG) by glutaminase (GLS1), which then enters the TCA cycle. The serine/glycine pathway, regulated by serine hydroxymethyltransferase (SHMT) and the folate cycle, provides methyl donors for thymidylate (TYMS/DHFR) synthesis and epigenetic regulation. The methionine cycle, governed by MTHFR, is critical for controlling methylation processes and maintaining redox homeostasis. One-carbon metabolism and nucleic acid synthesis: Folate-mediated one-carbon metabolism generates 5,10-methylene-THF, which is either converted to formate by MTHFD enzymes or utilized in the synthesis of purines and thymidylate. Key enzymes, such as dihydrofolate reductase (DHFR) and thymidylate synthase (TYMS), are therapeutic targets for anticancer agents, including 5-fluorouracil (5-FU) and methotrexate. Ion metabolism and redox regulation: Mitochondrial calcium (Ca2+) influx is mediated by the voltage-dependent anion channel (VDAC) and the mitochondrial calcium uniporter (MCU), with efflux facilitated by NCLX and LETM1. Disruption of calcium homeostasis can induce cell death or promote carcinogenesis, as observed in pancreatic and colorectal cancers. Potassium channels (Kv) and the electron transport chain (ETC) regulate reactive oxygen species (ROS) production, influencing tumor progression in malignancies such as leukemia and lung cancer. Reverse electron transport (RET), involving complexes I and III, enhances ROS generation and is implicated in immune metabolic reprogramming. Energy metabolism and targeted therapy: Mutations in key TCA cycle enzymes (e.g., IDH, SDH, FH) lead to the accumulation of oncogenic metabolites (such as 2-HG, succinate, and fumarate), driving tumorigenesis. IDH inhibitors (e.g., Idhifa, Tibsovo) and metabolic enzyme inhibitors (e.g., ACC and FAS inhibitors) have entered clinical trials, providing promising avenues for targeted cancer therapies

Candidate Homo sapiens genes, from OCR of the figure and alias matching: MTHFR, TYMS, ASNS, ASL, ASS1, SLC25A38, PRODH, DHFR, MTHFD1, SHMT2, MTHFD2, MCU, LETM1, TG, FAS, CS, FH
